Organism: Pseudomonas aeruginosa PAO1
Location: Cytoplasmic
General function: carbohydrate metabolic process, regulation of transcription, DNA-templated
Specific function: DNA binding, carbohydrate binding, sequence-specific DNA binding transcription factor activity

Gene Ontology
Function: DNA binding; carbohydrate binding; sequence-specific DNA binding transcription factor activity
Process: carbohydrate metabolic process; regulation of transcription, DNA-templated

Protein: probable transcriptional regulator (PA5438)